Anti-fibrosis treatment of anti-FAP antibody conjugated SIS3 loaded PLGA@PDA nanoparticles in acute myocardial infarction and chronic pressure-overload model
Antibody–conjugated SIS3-loaded PLGA@polydopamine nanoparticles alleviate cardiac fibrosis by modulating Smad3 signaling in myofibroblasts. Cheng Chen, et al. J Nanobiotechnology. 2026;24(NA). PMC13227727, F1

Schematic illustration of anti-fibrosis treatment of anti-FAP antibody conjugated SIS3 loaded PLGA@PDA nanoparticles in acute myocardial infarction and chronic pressure-overload model. (A) Preparation of PLGA@PDA-SIS3-Ab nanoparticles: SIS3 was loaded in PLGA nanoparticles using solvent evaporation method and coating with PDA as a modification layer and conjugated with anti-FAP antibody. (B) Scheme of PLGA@PDA-SIS3-Ab targeted on FAP and attenuated cardiac fibrosis by inhibiting TGFβ1-Smad3 pathway in acute myocardial infarction and chronic pressure-overload model. TGFβ1, transforming growth factor β1; Smad2/3, small mothers against decapentaplegic 2/3; PLGA, poly lactic-co-glycolic acid; PDA, polydopamine; FAP, fibroblast activation protein; LAD, left anterior descending artery

Text mining of the figure suggests these Homo sapiens genes: FAP, SMAD2, TGFB1, SMAD3, SMAD4
Text mining of the figure suggests these Mus musculus genes: Fap, Smad2, Tgfb1, Smad3, Smad4
